Relations of Homo sapiens SSNA1 in Comparative Toxicogenomics Database, through Pathway Commons

SSNA1 is affected by 2-palmitoylglycerol [PMID 37199045]; Delta(9)-tetrahydrocannabinol [PMID 29691375]; Lactic Acid [PMID 30851411]; N(alpha)-methyl-L-tryptophan [PMID 31054353]; Selenium [PMID 19244175]; crocidolite asbestos [PMID 29523930]; ivermectin [PMID 32959892]; lead(0) [PMID 28903495]; ozone [PMID 35430440]; valproic acid [PMID 29154799].